# ADAM17
Organism: Homo sapiens
Modification: cleavage
Protein name: Disintegrin and metalloproteinase domain-containing protein 17

Substrates and sites (the sources may list a subunit or partner of the modifying enzyme):
GP1BA: Val466 [SIGNOR; PMID 25297919]
NOTCH1: Gly1753 [HPRD; PMID 10882063, 9620803]
TNF: Ala74 [HPRD; PMID 10799478]; Ala76 [HPRD; PMID 10799478, 12135369]